UBL4A: pathway-derived functional interactions
Reactome functional interaction network. Organism: Homo sapiens.

- UBL4A is acted on by [catalysis, same complex, shared input] ALDH3A2, CYB5A, EMD, GET3, HMOX1, OTOF, SEC61B, SEC61G, SERP1, STX1A, STX5, UBE2J2, VAMP2, VAPA.
- UBL4A is functionally linked, without direction, to [same complex, shared input] APP, PRNP, SGTA.
- UBL4A is functionally linked, without direction, to [same complex] BAG6, GET4.